SBML model, repository biomodels-net/path2models: Wnt signaling pathway

Organism: Homo sapiens
Annotated as: KEGG hsa04310, GO:0016055

Model of “Wnt signaling pathway” in “Homo sapiens (human)”
Wnt proteins are secreted morphogens that are required for basic developmental processes, such as cell-fate specification, progenitor-cell proliferation and the control of asymmetric cell division, in many different species and organs. There are at least three different Wnt pathways: the canonical pathway, the planar cell polarity (PCP) pathway and the Wnt/Ca2+ pathway. In the canonical Wnt pathway, the major effect of Wnt ligand binding to its receptor is the stabilization of cytoplasmic beta-catenin through inhibition of the bea-catenin degradation complex. Beta-catenin is then free to enter the nucleus and activate Wnt-regulated genes through its interaction with TCF (T-cell factor) family transcription factors and concomitant recruitment of coactivators. Planar cell polarity (PCP) signaling leads to the activation of the small GTPases RHOA (RAS homologue gene-family member A) and RAC1, which activate the stress kinase JNK (Jun N-terminal kinase) and ROCK (RHO-associated coiled-coil-containing protein kinase 1) and leads to remodelling of the cytoskeleton and changes in cell adhesion and motility. WNT-Ca2+ signalling is mediated through G proteins and phospholipases and leads to transient increases in cytoplasmic free calcium that subsequently activate the kinase PKC (protein kinase C) and CAMKII (calcium calmodulin mediated kinase II) and the phosphatase calcineurin.
Original Entry
KGML comment: “Creation date: Sep 13, 2010 12:59:32 +0900 (JST)”
KGML version was: 0.71

Compartments: Wnt signaling pathway (size 1)

Species
- p53 signaling pathway: symbol qual_p53_signaling_pathway; KEGG hsa04115. Original Kegg Entry p53 signaling pathway - Homo sapiens (human)
- Adherens junction: symbol qual_Adherens_junction; KEGG hsa04520; GO:0005912. Original Kegg Entry Adherens junction - Homo sapiens (human)
- SMAD: symbol qual_SMAD; KEGG hsa:4087; KEGG hsa:4088; GeneID 4087; GeneID 4088; OMIM:601366; OMIM:603109; Ensembl ENSG00000175387; Ensembl ENSG00000166949. Original Kegg Entry Description for “SMAD2, JV18, JV18-1, MADH2, MADR2, MGC22139, MGC34440, hMAD-2, hSMAD2”: SMAD family member 2 Description for “SMAD3, DKFZp586N0721, DKFZp686J10186, HSPC193, HsT17436, JV15-2, LDS1C, MADH3, MGC60396”: SMAD family member 3
- Ca2+: symbol qual_Ca2; KEGG C00076; CHEBI:29108. Original Kegg Entry Calcium ion All given names: Calcium cation Ca2+ Calcium(2+) Calcium ion Formula: Ca
- TGF-beta signaling pathway: symbol qual_TGFbeta_signaling_pathway; KEGG hsa04350; GO:0007179. Original Kegg Entry TGF-beta signaling pathway - Homo sapiens (human)
- Cell cycle: symbol qual_Cell_cycle; KEGG hsa04110; GO:0000278. Original Kegg Entry Cell cycle - Homo sapiens (human)
- MAPK signaling pathway: symbol qual_MAPK_signaling_pathway; KEGG hsa04010. Original Kegg Entry MAPK signaling pathway - Homo sapiens (human)
- Focal adhesion: symbol qual_Focal_adhesion; KEGG hsa04510; GO:0005925. Original Kegg Entry Focal adhesion - Homo sapiens (human)
- Ubiquitin mediated proteolysis: symbol qual_Ubiquitin_mediated_proteolysis; KEGG hsa04120; GO:0016567. Original Kegg Entry Ubiquitin mediated proteolysis - Homo sapiens (human)
- Alzheimer's disease: symbol qual_Alzheimers_disease; KEGG hsa05010. Original Kegg Entry Alzheimer's disease - Homo sapiens (human)
- NFAT: symbol qual_NFAT; KEGG hsa:10725; KEGG hsa:4772; KEGG hsa:4773; KEGG hsa:4775; KEGG hsa:4776; GeneID 10725; GeneID 4772; GeneID 4773. Original Kegg Entry Description for “NFAT5, KIAA0827, NF-AT5, NFATL1, NFATZ, OREBP, TONEBP”: nuclear factor of activated T-cells 5, tonicity-responsive Description for “NFATC1, MGC138448, NF-ATC, NFAT2, NFATc”: nuclear factor of activated T-cells, cytoplasmic, calcineurin-dependent 1 Description for “NFATC2, NFAT1, NFATP”: nuclear factor of activated T-cells, cytoplasmic, calcineurin-dependent 2 Description for “NFATC3, NFAT4, NFATX”: nuclear factor of activated T-cells, cytoplasmic, calcineurin-dependent 3 Description for “NFATC4, NF-ATc4, NFAT3”: nuclear factor of activated T-cells, cytoplas
- PRKC: symbol qual_PRKC; KEGG hsa:5578; KEGG hsa:5579; KEGG hsa:5582; GeneID 5578; GeneID 5579; GeneID 5582; OMIM:176960; OMIM:176970. Original Kegg Entry Description for “PRKCA, AAG6, MGC129900, MGC129901, PKC-alpha, PKCA, PRKACA”: protein kinase C, alpha Description for “PRKCB, MGC41878, PKC-beta, PKCB, PRKCB1, PRKCB2”: protein kinase C, beta Description for “PRKCG, MGC57564, PKC-gamma, PKCC, PKCG, SCA14”: protein kinase C, gamma (EC:2.7.11.13)
- CHP2: symbol qual_CHP2; KEGG hsa:11261; KEGG hsa:5530; KEGG hsa:5532; KEGG hsa:5533; KEGG hsa:5534; KEGG hsa:5535; KEGG hsa:63928; GeneID 11261. Original Kegg Entry Description for “CHP, SLC9A1BP”: calcium binding protein P22 Description for “PPP3CA, CALN, CALNA, CALNA1, CCN1, CNA1, PPP2B”: protein phosphatase 3, catalytic subunit, alpha isozyme (EC:3.1.3.16) Description for “PPP3CB, CALNA2, CALNB, CNA2, PP2Bbeta”: protein phosphatase 3, catalytic subunit, beta isozyme (EC:3.1.3.16) Description for “PPP3CC, CALNA3, CNA3, PP2Bgamma”: protein phosphatase 3, catalytic subunit, gamma isozyme (EC:3.1.3.16) Description for “PPP3R1, CALNB1, CNB, CNB1”: protein phosphatase 3, regulatory subunit B, alpha (EC:3.1.3.16) Description for “PPP3R2, P
- CAMK2: symbol qual_CAMK2; KEGG hsa:815; KEGG hsa:816; KEGG hsa:817; KEGG hsa:818; GeneID 815; GeneID 816; GeneID 817; GeneID 818. Original Kegg Entry Description for “CAMK2A, CAMKA, KIAA0968”: calcium/calmodulin-dependent protein kinase II alpha (EC:2.7.11.17) Description for “CAMK2B, CAM2, CAMK2, CAMKB, MGC29528”: calcium/calmodulin-dependent protein kinase II beta Description for “CAMK2D, CAMKD, DKFZp686G23119, DKFZp686I2288, MGC44911”: calcium/calmodulin-dependent protein kinase II delta (EC:2.7.11.17) Description for “CAMK2G, CAMK, CAMK-II, CAMKG, FLJ16043, MGC26678”: calcium/calmodulin-dependent protein kinase II gamma (EC:2.7.11.17)
- PLCB: symbol qual_PLCB; KEGG hsa:23236; KEGG hsa:5330; KEGG hsa:5331; KEGG hsa:5332; GeneID 23236; GeneID 5330; GeneID 5331; GeneID 5332. Original Kegg Entry Description for “PLCB1, EIEE12, FLJ45792, PI-PLC, PLC-154, PLC-I, PLC154, PLCB1A, PLCB1B”: phospholipase C, beta 1 (phosphoinositide-specific) (EC:3.1.4.11) Description for “PLCB2, FLJ38135”: phospholipase C, beta 2 (EC:3.1.4.11) Description for “PLCB3, FLJ37084”: phospholipase C, beta 3 (phosphatidylinositol-specific) (EC:3.1.4.11) Description for “PLCB4, FLJ16169, PI-PLC”: phospholipase C, beta 4 (EC:3.1.4.11)
- FZD: symbol qual_FZD; KEGG hsa:11211; KEGG hsa:2535; KEGG hsa:7855; KEGG hsa:7976; KEGG hsa:8321; KEGG hsa:8322; KEGG hsa:8323; KEGG hsa:8324. Original Kegg Entry Description for “FZD10, CD350, FZ-10, Fz10, FzE7, hFz10”: frizzled family receptor 10 Description for “FZD2, Fz2, fz-2, fzE2, hFz2”: frizzled family receptor 2 Description for “FZD5, C2orf31, DKFZp434E2135, HFZ5, MGC129692”: frizzled family receptor 5 Description for “FZD3, Fz-3”: frizzled family receptor 3 Description for “FZD1, DKFZp564G072, FLJ95923”: frizzled family receptor 1 Description for “FZD4, CD344, EVR1, FEVR, FZD4S, Fz-4, FzE4, GPCR, MGC34390”: frizzled family receptor 4 Description for “FZD6, FZ-6, FZ6, HFZ6, NDNC10”: frizzled family receptor 6 Description for
- WNT5: symbol qual_WNT5; KEGG hsa:7474; KEGG hsa:81029; GeneID 7474; GeneID 81029; OMIM:164975; OMIM:606361; Ensembl ENSG00000114251; Ensembl ENSG00000111186. Original Kegg Entry Description for “WNT5A, hWNT5A”: wingless-type MMTV integration site family, member 5A Description for “WNT5B, MGC2648”: wingless-type MMTV integration site family, member 5B
- MAPK: symbol qual_MAPK; KEGG hsa:5599; KEGG hsa:5601; KEGG hsa:5602; GeneID 5599; GeneID 5601; GeneID 5602; OMIM:601158; OMIM:602896. Original Kegg Entry Description for “MAPK8, JNK, JNK1, JNK1A2, JNK21B1/2, PRKM8, SAPK1”: mitogen-activated protein kinase 8 Description for “MAPK9, JNK-55, JNK2, JNK2A, JNK2ALPHA, JNK2B, JNK2BETA, PRKM9, SAPK, p54a, p54aSAPK”: mitogen-activated protein kinase 9 (EC:2.7.11.24) Description for “MAPK10, FLJ12099, FLJ33785, JNK3, JNK3A, MGC50974, PRKM10, p493F12, p54bSAPK”: mitogen-activated protein kinase 10 (EC:2.7.11.24)
- RAC: symbol qual_RAC; KEGG hsa:5879; KEGG hsa:5880; KEGG hsa:5881; GeneID 5879; GeneID 5880; GeneID 5881; OMIM:602048; OMIM:602049. Original Kegg Entry Description for “RAC1, MGC111543, Rac-1, TC-25, p21-Rac1”: ras-related C3 botulinum toxin substrate 1 (rho family, small GTP binding protein Rac1) Description for “RAC2, EN-7, Gx, HSPC022”: ras-related C3 botulinum toxin substrate 2 (rho family, small GTP binding protein Rac2) Description for “RAC3”: ras-related C3 botulinum toxin substrate 3 (rho family, small GTP binding protein Rac3)
- ROCK: symbol qual_ROCK; KEGG hsa:6093; KEGG hsa:9475; GeneID 6093; GeneID 9475; OMIM:601702; OMIM:604002; Ensembl ENSG00000067900; Ensembl ENSG00000134318. Original Kegg Entry Description for “ROCK1, MGC131603, MGC43611, P160ROCK, PRO0435, ROCK-I”: Rho-associated, coiled-coil containing protein kinase 1 (EC:2.7.11.1) Description for “ROCK2, KIAA0619, ROCK-II”: Rho-associated, coiled-coil containing protein kinase 2 (EC:2.7.11.1)
- RHOA: symbol qual_RHOA; KEGG hsa:387; GeneID 387; OMIM:165390; Ensembl ENSG00000067560; UniProt P61586 RHOA; UniProt Q9BVT0; hgnc HGNC:667. Original Kegg Entry Description for “RHOA, ARH12, ARHA, RHO12, RHOH12”: ras homolog gene family, member A
- DAAM: symbol qual_DAAM; KEGG hsa:23002; KEGG hsa:23500; GeneID 23002; GeneID 23500; OMIM:606626; OMIM:606627; Ensembl ENSG00000100592; Ensembl ENSG00000146122. Original Kegg Entry Description for “DAAM1, FLJ41657, KIAA0666”: dishevelled associated activator of morphogenesis 1 Description for “DAAM2, KIAA0381, MGC90515, dJ90A20A.1”: dishevelled associated activator of morphogenesis 2
- DVL: symbol qual_DVL; KEGG hsa:1855; KEGG hsa:1856; KEGG hsa:1857; GeneID 1855; GeneID 1856; GeneID 1857; OMIM:601365; OMIM:602151. Original Kegg Entry Description for “DVL1, DVL, DVL1L1, MGC54245”: dishevelled, dsh homolog 1 (Drosophila) Description for “DVL2”: dishevelled, dsh homolog 2 (Drosophila) Description for “DVL3, KIAA0208”: dishevelled, dsh homolog 3 (Drosophila)
- PRICKLE: symbol qual_PRICKLE; KEGG hsa:144165; KEGG hsa:166336; GeneID 144165; GeneID 166336; OMIM:608500; OMIM:608501; Ensembl ENSG00000139174; Ensembl ENSG00000163637. Original Kegg Entry Description for “PRICKLE1, EPM1B, FLJ31627, FLJ31937, MGC138902, MGC138903, RILP”: prickle homolog 1 (Drosophila) Description for “PRICKLE2, DKFZp686D143, DKFZp686H1748, DKFZp686M031, EPM5”: prickle homolog 2 (Drosophila)
- VANGL: symbol qual_VANGL; KEGG hsa:57216; KEGG hsa:81839; GeneID 57216; GeneID 81839; OMIM:600533; OMIM:610132; Ensembl ENSG00000162738; Ensembl ENSG00000173218. Original Kegg Entry Description for “VANGL2, KIAA1215, LPP1, LTAP, MGC119403, MGC119404, STB1, STBM, STBM1”: vang-like 2 (van gogh, Drosophila) Description for “VANGL1, KITENIN, LPP2, MGC5338, STB2, STBM2”: vang-like 1 (van gogh, Drosophila)
- WNT9: symbol qual_WNT9; KEGG hsa:7483; KEGG hsa:7484; GeneID 7483; GeneID 7484; OMIM:602863; OMIM:602864; Ensembl ENSG00000143816; Ensembl ENSG00000158955. Original Kegg Entry Description for “WNT9A, MGC138165, MGC141991, WNT14”: wingless-type MMTV integration site family, member 9A Description for “WNT9B, WNT14B, WNT15”: wingless-type MMTV integration site family, member 9B
- MMP7: symbol qual_MMP7; KEGG hsa:4316; GeneID 4316; OMIM:178990; Ensembl ENSG00000137673; UniProt P09237 MMP7; hgnc HGNC:7174; EC 3.4.24.23. Original Kegg Entry Description for “MMP7, MMP-7, MPSL1, PUMP-1”: matrix metallopeptidase 7 (matrilysin, uterine) (EC:3.4.24.23)
- PPARD: symbol qual_PPARD; KEGG hsa:5467; GeneID 5467; OMIM:600409; Ensembl ENSG00000112033; UniProt Q03181 PPARD; UniProt B7Z3W1 PPARD; UniProt B4E3V3 PPARD; UniProt E9PE18 PPARD. Original Kegg Entry Description for “PPARD, FAAR, MGC3931, NR1C2, NUC1, NUCI, NUCII, PPARB”: peroxisome proliferator-activated receptor delta
- CCND: symbol qual_CCND; KEGG hsa:595; KEGG hsa:894; KEGG hsa:896; GeneID 595; GeneID 894; GeneID 896; OMIM:168461; OMIM:123833. Original Kegg Entry Description for “CCND1, BCL1, D11S287E, PRAD1, U21B31”: cyclin D1 Description for “CCND2, KIAK0002, MGC102758”: cyclin D2 Description for “CCND3”: cyclin D3
- FOSL1: symbol qual_FOSL1; KEGG hsa:8061; GeneID 8061; OMIM:136515; Ensembl ENSG00000175592; UniProt P15407 FOSL1; hgnc HGNC:13718. Original Kegg Entry Description for “FOSL1, FRA, FRA1, fra-1”: FOS-like antigen 1
- JUN: symbol qual_JUN; KEGG hsa:3725; GeneID 3725; OMIM:165160; Ensembl ENSG00000177606; UniProt P05412 JUN; hgnc HGNC:6204. Original Kegg Entry Description for “JUN, AP-1, AP1, c-Jun”: jun proto-oncogene
- MYC: symbol qual_MYC; KEGG hsa:4609; GeneID 4609; OMIM:190080; Ensembl ENSG00000136997; UniProt P01106 MYC; hgnc HGNC:7553. Original Kegg Entry Description for “MYC, MRTL, bHLHe39, c-Myc”: v-myc myelocytomatosis viral oncogene homolog (avian)
- CTBP: symbol qual_CTBP; KEGG hsa:1487; KEGG hsa:1488; GeneID 1487; GeneID 1488; OMIM:602618; OMIM:602619; Ensembl ENSG00000159692; Ensembl ENSG00000175029. Original Kegg Entry Description for “CTBP1, BARS, MGC104684”: C-terminal binding protein 1 Description for “CTBP2”: C-terminal binding protein 2
- SOX17: symbol qual_SOX17; KEGG hsa:64321; GeneID 64321; OMIM:610928; Ensembl ENSG00000164736; UniProt Q9H6I2 SOX17; hgnc HGNC:18122. Original Kegg Entry Description for “SOX17, FLJ22252, VUR3”: SRY (sex determining region Y)-box 17
- SMAD4: symbol qual_SMAD4; KEGG hsa:4089; GeneID 4089; OMIM:600993; Ensembl ENSG00000141646; UniProt Q13485 SMAD4; hgnc HGNC:6770. Original Kegg Entry Description for “SMAD4, DPC4, JIP, MADH4”: SMAD family member 4
- TCF7: symbol qual_TCF7; KEGG hsa:51176; KEGG hsa:6932; KEGG hsa:6934; KEGG hsa:83439; GeneID 51176; GeneID 6932; GeneID 6934; GeneID 83439. Original Kegg Entry Description for “LEF1, DKFZp586H0919, FLJ46390, TCF10, TCF1ALPHA, TCF7L3”: lymphoid enhancer-binding factor 1 Description for “TCF7, FLJ36364, MGC47735, TCF-1”: transcription factor 7 (T-cell specific, HMG-box) Description for “TCF7L2, TCF-4, TCF4”: transcription factor 7-like 2 (T-cell specific, HMG-box) Description for “TCF7L1, TCF-3, TCF3”: transcription factor 7-like 1 (T-cell specific, HMG-box)
- EP300: symbol qual_EP300; KEGG hsa:1387; KEGG hsa:2033; GeneID 1387; GeneID 2033; OMIM:600140; OMIM:602700; Ensembl ENSG00000005339; Ensembl ENSG00000100393. Original Kegg Entry Description for “CREBBP, CBP, KAT3A, RSTS”: CREB binding protein (EC:2.3.1.48) Description for “EP300, KAT3B, RSTS2, p300”: E1A binding protein p300
- RUVBL1: symbol qual_RUVBL1; KEGG hsa:8607; GeneID 8607; OMIM:603449; Ensembl ENSG00000175792; UniProt Q9Y265 RUVBL1; hgnc HGNC:10474; EC 3.6.4.12. Original Kegg Entry Description for “RUVBL1, ECP54, INO80H, NMP238, PONTIN, Pontin52, RVB1, TIH1, TIP49, TIP49A”: RuvB-like 1 (E. coli) (EC:3.6.4.12)
- CHD8: symbol qual_CHD8; KEGG hsa:57680; GeneID 57680; OMIM:610528; Ensembl ENSG00000100888; UniProt Q9HCK8 CHD8; hgnc HGNC:20153; EC 3.6.4.12. Original Kegg Entry Description for “CHD8, DKFZp686N17164, HELSNF1, KIAA1564”: chromodomain helicase DNA binding protein 8 (EC:3.6.4.12)
- CTNNBIP1: symbol qual_CTNNBIP1; KEGG hsa:56998; GeneID 56998; OMIM:607758; Ensembl ENSG00000178585; UniProt Q9NSA3 CTNNBIP1; UniProt Q5T4V2 CTNNBIP1; hgnc HGNC:16913. Original Kegg Entry Description for “CTNNBIP1, ICAT, MGC15093”: catenin, beta interacting protein 1
- NLK: symbol qual_NLK; KEGG hsa:51701; GeneID 51701; OMIM:609476; Ensembl ENSG00000087095; UniProt Q9UBE8 NLK; hgnc HGNC:29858; EC 2.7.11.24. Original Kegg Entry Description for “NLK, DKFZp761G1211, FLJ21033”: nemo-like kinase (EC:2.7.11.24)
- MAP3K7: symbol qual_MAP3K7; KEGG hsa:6885; GeneID 6885; OMIM:602614; Ensembl ENSG00000135341; UniProt O43318 MAP3K7; hgnc HGNC:6859; EC 2.7.11.25. Original Kegg Entry Description for “MAP3K7, MEKK7, TAK1, TGF1a”: mitogen-activated protein kinase kinase kinase 7 (EC:2.7.11.25)
- CSNK1A1: symbol qual_CSNK1A1; KEGG hsa:122011; KEGG hsa:1452; GeneID 122011; GeneID 1452; OMIM:600505; Ensembl ENSG00000180138; Ensembl ENSG00000113712; UniProt Q8N752 CSNK1A1L. Original Kegg Entry Description for “CSNK1A1L, CK1, MGC33182”: casein kinase 1, alpha 1-like (EC:2.7.11.1) Description for “CSNK1A1, CK1, HLCDGP1, PRO2975”: casein kinase 1, alpha 1 (EC:2.7.11.1)
- RBX1: symbol qual_RBX1; KEGG hsa:9978; GeneID 9978; OMIM:603814; Ensembl ENSG00000100387; UniProt P62877 RBX1; hgnc HGNC:9928. Original Kegg Entry Description for “RBX1, BA554C12.1, FLJ60363, MGC13357, MGC1481, RNF75, ROC1”: ring-box 1, E3 ubiquitin protein ligase
- CUL1: symbol qual_CUL1; KEGG hsa:8454; GeneID 8454; OMIM:603134; Ensembl ENSG00000055130; UniProt Q13616 CUL1; UniProt B3KTW0; hgnc HGNC:2551. Original Kegg Entry Description for “CUL1, MGC149834, MGC149835”: cullin 1
- SKP1: symbol qual_SKP1; KEGG hsa:100506332; KEGG hsa:6500; GeneID 6500; OMIM:601434; Ensembl ENSG00000113558; UniProt P63208 SKP1; hgnc HGNC:10899; EC 3.1.1.3. Original Kegg Entry Description for “SKP1, EMC19, MGC34403, OCP-II, OCP2, SKP1A, TCEB1L, p19A”: S-phase kinase-associated protein 1 (EC:3.1.1.3)
- BTRC: symbol qual_BTRC; KEGG hsa:23291; KEGG hsa:8945; GeneID 23291; GeneID 8945; OMIM:605651; OMIM:603482; Ensembl ENSG00000072803; Ensembl ENSG00000166167. Original Kegg Entry Description for “FBXW11, BTRC2, BTRCP2, FBW1B, FBXW1B, Fbw11, Hos, KIAA0696”: F-box and WD repeat domain containing 11 Description for “BTRC, BETA-TRCP, FBW1A, FBXW1, FBXW1A, FWD1, MGC4643, bTrCP, bTrCP1, betaTrCP”: beta-transducin repeat containing
- TBL1: symbol qual_TBL1; KEGG hsa:6907; KEGG hsa:79718; KEGG hsa:90665; GeneID 6907; GeneID 79718; GeneID 90665; OMIM:300196; OMIM:608628. Original Kegg Entry Description for “TBL1X, EBI, SMAP55, TBL1”: transducin (beta)-like 1X-linked Description for “TBL1XR1, C21, DC42, FLJ12894, IRA1, TBLR1”: transducin (beta)-like 1 X-linked receptor 1 Description for “TBL1Y, TBL1”: transducin (beta)-like 1, Y-linked
- CACYBP: symbol qual_CACYBP; KEGG hsa:27101; GeneID 27101; OMIM:606186; Ensembl ENSG00000116161; UniProt Q9HB71 CACYBP; UniProt B3KSF1 CACYBP; UniProt Q5R370 CACYBP; UniProt Q5R371 CACYBP. Original Kegg Entry Description for “CACYBP, GIG5, MGC87971, RP1-102G20.6, S100A6BP, SIP”: calcyclin binding protein
- APC: symbol qual_APC; KEGG hsa:10297; KEGG hsa:324; GeneID 10297; GeneID 324; OMIM:612034; OMIM:611731; Ensembl ENSG00000115266; Ensembl ENSG00000134982. Original Kegg Entry Description for “APC2, APCL”: adenomatosis polyposis coli 2 Description for “APC, BTPS2, DP2, DP2.5, DP3, GS, PPP1R46”: adenomatous polyposis coli
- SIAH1: symbol qual_SIAH1; KEGG hsa:6477; GeneID 6477; OMIM:602212; Ensembl ENSG00000196470; UniProt Q8IUQ4 SIAH1; hgnc HGNC:10857; EC 6.3.2.19; EC 6.3.2.-. Original Kegg Entry Description for “SIAH1, FLJ08065, SIAH1A”: seven in absentia homolog 1 (Drosophila) (EC:6.3.2.-)
- NKD: symbol qual_NKD; KEGG hsa:85407; KEGG hsa:85409; GeneID 85407; GeneID 85409; OMIM:607851; OMIM:607852; Ensembl ENSG00000140807; Ensembl ENSG00000145506. Original Kegg Entry Description for “NKD1, FLJ11639, FLJ13722, FLJ20269, Naked1”: naked cuticle homolog 1 (Drosophila) Description for “NKD2, Naked2”: naked cuticle homolog 2 (Drosophila)
- TP53: symbol qual_TP53; KEGG hsa:7157; GeneID 7157; OMIM:191170; Ensembl ENSG00000141510; UniProt P04637 TP53; UniProt Q53GA5; hgnc HGNC:11998. Original Kegg Entry Description for “TP53, FLJ92943, LFS1, P53, TRP53”: tumor protein p53
- AXIN: symbol qual_AXIN; KEGG hsa:8312; KEGG hsa:8313; GeneID 8312; GeneID 8313; OMIM:603816; OMIM:604025; Ensembl ENSG00000103126; Ensembl ENSG00000168646. Original Kegg Entry Description for “AXIN1, AXIN, MGC52315, PPP1R49”: axin 1 Description for “AXIN2, AXIL, DKFZp781B0869, MGC10366, MGC126582”: axin 2
- PPP2: symbol qual_PPP2; KEGG hsa:5515; KEGG hsa:5516; KEGG hsa:5518; KEGG hsa:5519; KEGG hsa:5525; KEGG hsa:5526; KEGG hsa:5527; KEGG hsa:5528. Original Kegg Entry Description for “PPP2CA, PP2Ac, PP2CA, PP2Calpha, RP-C”: protein phosphatase 2, catalytic subunit, alpha isozyme (EC:3.1.3.16) Description for “PPP2CB, PP2Abeta, PP2CB”: protein phosphatase 2, catalytic subunit, beta isozyme (EC:3.1.3.16) Description for “PPP2R1A, MGC786, PP2A-Aalpha, PP2AAALPHA, PR65A”: protein phosphatase 2, regulatory subunit A, alpha (EC:3.1.3.16) Description for “PPP2R1B, MGC26454, PP2A-Abeta, PR65B”: protein phosphatase 2, regulatory subunit A, beta (EC:3.1.3.16) Description for “PPP2R5A, B56A, MGC131915, PR61A”: protein phosphatase 2, regulatory subu
- CTNNB1: symbol qual_CTNNB1; KEGG hsa:1499; GeneID 1499; OMIM:116806; Ensembl ENSG00000168036; UniProt P35222 CTNNB1; hgnc HGNC:2514. Original Kegg Entry Description for “CTNNB1, CTNNB, DKFZp686D02253, FLJ25606, FLJ37923”: catenin (cadherin-associated protein), beta 1, 88kDa
- PRK: symbol qual_PRK; KEGG hsa:5566; KEGG hsa:5567; KEGG hsa:5568; KEGG hsa:5613; GeneID 5566; GeneID 5567; GeneID 5568; GeneID 5613. Original Kegg Entry Description for “PRKACA, MGC102831, MGC48865, PKACA”: protein kinase, cAMP-dependent, catalytic, alpha (EC:2.7.11.11) Description for “PRKACB, DKFZp781I2452, MGC41879, MGC9320, PKACB”: protein kinase, cAMP-dependent, catalytic, beta (EC:2.7.11.11) Description for “PRKACG, KAPG, PKACg”: protein kinase, cAMP-dependent, catalytic, gamma (EC:2.7.11.11) Description for “PRKX, PKX1”: protein kinase, X-linked (EC:2.7.11.1)
- PSEN1: symbol qual_PSEN1; KEGG hsa:5663; GeneID 5663; OMIM:104311; Ensembl ENSG00000080815; UniProt P49768 PSEN1; hgnc HGNC:9508; EC 3.4.23.-. Original Kegg Entry Description for “PSEN1, AD3, FAD, PS-1, PS1, S182”: presenilin 1
- GSK3B: symbol qual_GSK3B; KEGG hsa:2932; GeneID 2932; OMIM:605004; Ensembl ENSG00000082701; UniProt P49841 GSK3B; UniProt Q6FI27; hgnc HGNC:4617; EC 2.7.11.26. Original Kegg Entry Description for “GSK3B”: glycogen synthase kinase 3 beta
- FRAT: symbol qual_FRAT; KEGG hsa:10023; KEGG hsa:23401; GeneID 10023; GeneID 23401; OMIM:602503; OMIM:605006; Ensembl ENSG00000165879; Ensembl ENSG00000181274. Original Kegg Entry Description for “FRAT1, FLJ97193”: frequently rearranged in advanced T-cell lymphomas Description for “FRAT2, MGC10562”: frequently rearranged in advanced T-cell lymphomas 2
- SENP2: symbol qual_SENP2; KEGG hsa:59343; GeneID 59343; OMIM:608261; Ensembl ENSG00000163904; UniProt Q9HC62 SENP2; hgnc HGNC:23116; EC 3.4.22.-. Original Kegg Entry Description for “SENP2, AXAM2, DKFZp762A2316, KIAA1331, SMT3IP2”: SUMO1/sentrin/SMT3 specific peptidase 2
- CSNK2: symbol qual_CSNK2; KEGG hsa:1457; KEGG hsa:1459; KEGG hsa:1460; GeneID 1457; GeneID 1459; GeneID 1460; OMIM:115440; OMIM:115442. Original Kegg Entry Description for “CSNK2A1, CK2A1, CKII”: casein kinase 2, alpha 1 polypeptide (EC:2.7.11.1) Description for “CSNK2A2, CK2A2, CSNK2A1, FLJ43934”: casein kinase 2, alpha prime polypeptide (EC:2.7.11.1) Description for “CSNK2B, CK2B, CK2N, CSK2B, G5A, MGC138222, MGC138224”: casein kinase 2, beta polypeptide (EC:2.7.11.1)
- CXXC4: symbol qual_CXXC4; KEGG hsa:80319; GeneID 80319; OMIM:611645; Ensembl ENSG00000168772; UniProt Q9H2H0 CXXC4; hgnc HGNC:24593. Original Kegg Entry Description for “CXXC4, IDAX, MGC149872”: CXXC finger protein 4
- CSNK1E: symbol qual_CSNK1E; KEGG hsa:1454; GeneID 1454; OMIM:600863; Ensembl ENSG00000213923; UniProt P49674 CSNK1E; UniProt Q5U045; hgnc HGNC:2453; EC 2.7.11.1. Original Kegg Entry Description for “CSNK1E, HCKIE, MGC10398”: casein kinase 1, epsilon (EC:2.7.11.1)
- DKK: symbol qual_DKK; KEGG hsa:22943; KEGG hsa:27121; KEGG hsa:27123; GeneID 22943; GeneID 27121; GeneID 27123; OMIM:605189; OMIM:605417. Original Kegg Entry Description for “DKK1, DKK-1, SK”: dickkopf homolog 1 (Xenopus laevis) Description for “DKK4, DKK-4, MGC129562, MGC129563”: dickkopf homolog 4 (Xenopus laevis) Description for “DKK2, DKK-2”: dickkopf homolog 2 (Xenopus laevis)
- WIF1: symbol qual_WIF1; KEGG hsa:11197; GeneID 11197; OMIM:605186; Ensembl ENSG00000156076; UniProt Q9Y5W5 WIF1; hgnc HGNC:18081. Original Kegg Entry Description for “WIF1, WIF-1”: WNT inhibitory factor 1
- CER1: symbol qual_CER1; KEGG hsa:9350; GeneID 9350; OMIM:603777; Ensembl ENSG00000147869; UniProt O95813 CER1; hgnc HGNC:1862. Original Kegg Entry Description for “CER1, DAND4, MGC119894, MGC119895, MGC96951”: cerberus 1, cysteine knot superfamily, homolog (Xenopus laevis)
- LRP: symbol qual_LRP; KEGG hsa:4040; KEGG hsa:4041; GeneID 4040; GeneID 4041; OMIM:603507; OMIM:603506; Ensembl ENSG00000070018; Ensembl ENSG00000162337. Original Kegg Entry Description for “LRP6, ADCAD2, FLJ90062, FLJ90421”: low density lipoprotein receptor-related protein 6 Description for “LRP5, BMND1, EVR1, EVR4, HBM, LR3, LRP7, OPPG, OPS, OPTA1, VBCH2”: low density lipoprotein receptor-related protein 5
- SFRP: symbol qual_SFRP; KEGG hsa:6422; KEGG hsa:6423; KEGG hsa:6424; KEGG hsa:6425; GeneID 6422; GeneID 6423; GeneID 6424; GeneID 6425. Original Kegg Entry Description for “SFRP1, FRP, FRP-1, FRP1, FrzA, SARP2”: secreted frizzled-related protein 1 Description for “SFRP2, FRP-2, SARP1, SDF-5”: secreted frizzled-related protein 2 Description for “SFRP4, FRP-4, FRPHE, MGC26498”: secreted frizzled-related protein 4 Description for “SFRP5, SARP3”: secreted frizzled-related protein 5
- PORCN: symbol qual_PORCN; KEGG hsa:64840; GeneID 64840; OMIM:300651; Ensembl ENSG00000102312; UniProt Q9H237 PORCN; hgnc HGNC:17652. Original Kegg Entry Description for “PORCN, DHOF, FODH, MG61, MGC29687, PORC, PPN, por”: porcupine homolog (Drosophila)
- WNT: symbol qual_WNT; KEGG hsa:51384; KEGG hsa:54361; KEGG hsa:7471; KEGG hsa:7472; KEGG hsa:7473; KEGG hsa:7474; KEGG hsa:7475; KEGG hsa:7476. Original Kegg Entry Description for “WNT16”: wingless-type MMTV integration site family, member 16 Description for “WNT4, SERKAL, WNT-4”: wingless-type MMTV integration site family, member 4 Description for “WNT1, INT1”: wingless-type MMTV integration site family, member 1 Description for “WNT2, INT1L1, IRP”: wingless-type MMTV integration site family member 2 Description for “WNT3, INT4, MGC131950, MGC138321, MGC138323”: wingless-type MMTV integration site family, member 3 Description for “WNT5A, hWNT5A”: wingless-type MMTV integration site family, member 5A Description for “WNT6”: wingless-t

Logical rules
- WNT: 
   inputs: PORCN (activates)
- FZD: 
   inputs: WNT (activates)
- CTNNB1: 
   inputs: PSEN1 (activates)
- TCF7: 
   inputs: SMAD4 (activates)
- NLK: 
   inputs: MAP3K7 (regulates)
- TCF7: 
   inputs: NLK (inhibits)
- DVL: 
   inputs: FZD (regulates)
- SIAH1: 
   inputs: TP53 (regulates)
- DVL: 
   inputs: FZD (regulates)
- RAC: 
   inputs: DVL (regulates)
- MAPK: 
   inputs: RHOA (regulates)
- PLCB: 
   inputs: FZD (regulates)
- WNT: 
   inputs: SFRP (inhibits)
- FZD: 
   inputs: SFRP (inhibits)
- WNT: 
   inputs: CER1 (inhibits)
- WNT: 
   inputs: WIF1 (inhibits)
- LRP: 
   inputs: DKK (inhibits)
- DVL: 
   inputs: CXXC4 (inhibits)
- DVL: 
   inputs: SENP2 (inhibits)
- GSK3B: 
   inputs: DVL (inhibits)
- CTNNB1: 
   inputs: CTNNBIP1 (inhibits)
- TCF7: 
   inputs: SOX17 (inhibits)
- CTNNB1: 
   inputs: CHD8 (inhibits)
- TCF7: 
   inputs: CTBP (inhibits)
- TCF7: 
   inputs: EP300 (regulates)
- TCF7: 
   inputs: RUVBL1 (regulates)
- CTNNB1: 
   inputs: RUVBL1 (regulates)
- PSEN1: 
   inputs: PRK (regulates)
- GSK3B: 
   inputs: PRK (regulates)
- CTNNB1: 
   inputs: PRK (regulates)
- FZD: 
   inputs: LRP (regulates)
- CSNK1E: 
   inputs: AXIN (regulates)
- DVL: 
   inputs: AXIN (regulates)
- GSK3B: 
   inputs: AXIN (regulates)
- PPP2: 
   inputs: AXIN (regulates)
- APC: 
   inputs: AXIN (regulates)
- CTNNB1: 
   inputs: AXIN (regulates)
- AXIN: 
   inputs: CSNK1A1 (regulates)
- CSNK2: 
   inputs: DVL (regulates)
- DVL: 
   inputs: FRAT (regulates)
- FRAT: 
   inputs: GSK3B (regulates)
- CTNNB1: 
   inputs: CSNK1A1 (regulates)
- CTNNB1: 
   inputs: APC (regulates)
- DVL: 
   inputs: APC (regulates)
- APC: 
   inputs: TBL1 (regulates)
- CTNNB1: 
   inputs: BTRC (regulates)
- CTNNB1: 
   inputs: TBL1 (regulates)
- DVL: 
   inputs: NKD (activates)
- DVL: 
   inputs: NKD (inhibits)
- FZD: 
   inputs: WNT9 (activates)
- DVL: 
   inputs: DAAM (regulates)
- DAAM: 
   inputs: RHOA (regulates)
- ROCK: 
   inputs: RHOA (activates)
- MAPK: 
   inputs: RAC (activates)
- CAMK2: 
   inputs: PLCB (regulates)
- CHP2: 
   inputs: PLCB (regulates)
- PRKC: 
   inputs: PLCB (regulates)
- NFAT: 
   inputs: CHP2 (regulates)
- TCF7: 
   inputs: CTNNB1 (activates)
- VANGL: 
   inputs: DVL (regulates)
- VANGL: 
   inputs: PRICKLE (regulates)
- PRICKLE: 
   inputs: DVL (regulates)
- FZD: 
   inputs: WNT5 (activates)
- MYC: 
   inputs: TCF7 (activates)
- JUN: 
   inputs: TCF7 (activates)
- FOSL1: 
   inputs: TCF7 (activates)
- CCND: 
   inputs: TCF7 (activates)
- PPARD: 
   inputs: TCF7 (activates)
- MMP7: 
   inputs: TCF7 (activates)
- CTNNB1: 
   inputs: GSK3B (inhibits)